Pathway figure: Schematic diagram illustrating the preparation of CD/Cu3P for augmented sono-immunotherapy via heterojunction enhancement and cuproptosis induction, mediated through activation of the cGAS-STING pathway
Paper: Nanomedicine leverages cuproptosis-mediated cGAS-STING activation to enhance antitumor immunity. Chunfei Li, et al. J Nanobiotechnology. 2026;24(NA). PMC13020109, F19
Text mining of the figure suggests these Homo sapiens genes: IRF3, CP, HMGB1

Caption: Schematic diagram illustrating the preparation of CD/Cu3P for augmented sono-immunotherapy via heterojunction enhancement and cuproptosis induction, mediated through activation of the cGAS-STING pathway. The CD/Cu₃P heterojunction platform specifically releases Cu⁺ in tumors, inducing cuproptosis. Enhanced SDT/CDT from the heterojunction amplifies ROS production, collectively causing mitochondrial damage and activating the cGAS-STING pathway, thereby potentiating antitumor immunotherapy
